POLR3B (polymerase (RNA) III (DNA directed) polypeptide B)
Signalling relations curated in SPIKE. Organism: Homo sapiens.

Member of: RNA Polymerase III Holoenzyme (complex)